Possible Homo sapiens genes, matched automatically to the figure's text: CTNNB1, CCND1, TBP

Caption: Schematic representation of chitinase 3-like 1-associated β-catenin activation signaling pathway, which is inhibited by methylxanthine derivatives. Binding of extracellular chitinase 3-like 1 (CHI3L1) to a putative receptor on plasma membrane activates the intracellular phosphatidylinositide 3-kinase (PI3K)/protein kinase B (AKT) signaling pathway, which leads to β-catenin activation by translocating this protein from cytoplasm into nucleus. Methylxanthine derivatives, including caffeine, pentoxifylline and theophylline, directly down-regulate CHI3L1 mRNA expression and inhibit CHI3L1 protein functions, leading to reduced CHI3L1-associated AKT activation and prevent down-stream β-catenin nuclear translocation with different degrees of efficacy.
Paper: Novel methylxanthine derivative-mediated anti-inflammatory effects in inflammatory bowel disease. In-Ah Lee, et al. World J Gastroenterol. 2014 Feb 7;20(5):1127-1138. PMC3921497, Figure 4
Pathway figure: Chitinase 3-like 1-associated Beta-catenin activation signaling pathway, which is inhibited by methylxanthine derivatives
